Reaction: alpha-D-ribofuranose 5-phosphate (MNXM1363910) [side 1] + nicotinamide (MNXM216) [side 1] = H(+) (MNXM1) [side 1] + beta-nicotinamide D-ribonucleotide (MNXM355) [side 2] + H2O (WATER) [side 1]
Mass and charge balanced. Transport between compartments.
Compounds:
- alpha-D-ribofuranose 5-phosphate (MNXM1363910; chebi:18189), C5H11O8P, charge 0, SMILES O=P(O)(O)OC[C@H]1O[C@H](O)[C@H](O)[C@@H]1O
- nicotinamide (MNXM216; chebi:17154), C6H6N2O, charge 0, SMILES NC(=O)C1=CC=CN=C1
- H(+) (MNXM1; mnx:PROTON), H, charge 1, SMILES [H+]
- beta-nicotinamide D-ribonucleotide (MNXM355; chebi:14649), C11H14N2O8P, charge -1, SMILES NC(=O)C1=C[N+]([C@@H]2O[C@H](COP(=O)([O-])[O-])[C@@H](O)[C@H]2O)=CC=C1
- H2O (WATER; mnx:WATER), H2O, charge 0, SMILES [H]O[H]

The same reaction in each source database:
- BiGG: H+ [cytosol] + Nicotinamide [cytosol] + Alpha-D-Ribose 5-phosphate [cytosol] = H2O H2O [cytosol] + NMN C11H14N2O8P [extracellular]
- BiGG: H+ [cytosol] + Nicotinamide [cytosol] + Alpha-D-Ribose 5-phosphate [cytosol] = H2O H2O [cytosol] + NMN C11H14N2O8P [periplasm]
- ModelSEED: H2O [inside] + Nicotinamide ribonucleotide [outside] = H+ [inside] + ribose-5-phosphate [inside] + Nicotinamide [inside]

Names: NMN transport via NMN glycohydrolase; NMN transport via NMN glycohydrolase (periplasm); NMNt7pp; NMNt7; NMN nucleosidase
EC numbers: 3.2.2.14 (NMN nucleosidase)
Source identifiers: BiGG NMNt7, BiGG NMNt7pp, ModelSEED rxn08996, ModelSEED rxn10141
MetaNetX MNXR188511
